Pathway: thiamine diphosphate biosynthesis
Organism: Corynebacterium glutamicum (strain R)

Class: Cofactor biosynthesis

Member: Phosphomethylpyrimidine synthase, gene thiC (cgR_1381), UniProt A4QDR7, EC 4.1.99.17
  5-amino-1-(5-phospho-beta-D-ribosyl)imidazole + S-adenosyl-L-methionine = 4-amino-2-methyl-5-(phosphooxymethyl)pyrimidine + CO + 5'-deoxyadenosine + formate + L-methionine + 3 H(+) [RHEA:24840]
  Cofactors: [4Fe-4S] cluster
  Evidence for the pathway: by sequence model
Member: Thiazole synthase, gene thiG (cgR_1929), UniProt A4QFA8, EC 2.8.1.10
  [ThiS sulfur-carrier protein]-C-terminal-Gly-aminoethanethioate + 2-iminoacetate + 1-deoxy-D-xylulose 5-phosphate = [ThiS sulfur-carrier protein]-C-terminal Gly-Gly + 2-[(2R,5Z)-2-carboxy-4-methylthiazol-5(2H)-ylidene]ethyl phosphate + 2 H2O + H(+) [RHEA:26297]
  Location: Cytoplasm
  Function: Catalyzes the rearrangement of 1-deoxy-D-xylulose 5-phosphate (DXP) to produce the thiazole phosphate moiety of thiamine. Sulfur is provided by the thiocarboxylate moiety of the carrier protein ThiS. In vitro, sulfur can be provided by H(2)S.
  Evidence for the pathway: by sequence model

Sub-pathway: 4-methyl-5-(2-phosphoethyl)-thiazole from 5-(2-hydroxyethyl)-4-methylthiazole
Step 1 of 1: Hydroxyethylthiazole kinase, gene thiM (cgR_1525), UniProt A4QE51, EC 2.7.1.50
  5-(2-hydroxyethyl)-4-methylthiazole + ATP = 4-methyl-5-(2-phosphooxyethyl)-thiazole + ADP + H(+) [RHEA:24212]
  Cofactors: Mg(2+)
  Function: Catalyzes the phosphorylation of the hydroxyl group of 4-methyl-5-beta-hydroxyethylthiazole (THZ).
  Evidence for the pathway: by sequence model
